N(7)-methylguanine-tRNA biosynthesis in Synechococcus sp. (strain CC9311)

Class: tRNA modification

Member: tRNA (guanine-N(7)-)-methyltransferase, gene trmB (sync_0328), UniProt Q0IDB0, EC 2.1.1.33
  guanosine(46) in tRNA + S-adenosyl-L-methionine = N(7)-methylguanosine(46) in tRNA + S-adenosyl-L-homocysteine [RHEA:42708]
  Evidence for the pathway: by sequence model
